LU 224332
organism not stated, Comparative Toxicogenomics Database, MeSH C113044

Interactions in context:
- LU 224332 binds to and results in decreased activity of EDNRA protein (PMID 15838271)
- LU 224332 binds to and results in decreased activity of EDNRB protein (PMID 15838271)
